Pathway figure: Mitochondria at the crossroad of metabolic and signaling networks
Paper: Metabolic Plasticity of Tumor Cell Mitochondria. Giuseppe Cannino, et al. Front Oncol. 2018;8:333. PMC6117394, Figure 3
Automatic matches of the figure's words to Homo sapiens gene names (unchecked): SIAH2, KRAS, MYC, TFAM, MTOR, GAPDH, LDHA, ACSS2, FASN, ACLY, SHMT2, MTHFD2, CPT1C, CS, FH, GLS2, C2, SHMT1

Caption: Mitochondria at the crossroad of metabolic networks and signaling cascades. Several proteins with pro-neoplastic activity (in light blue boxes) alter the expression and/or the activity of metabolic enzymes and transporters, thus rewiring the metabolic status of cancer cells. Similarly, the possible loss of the tumor suppressor p53 (in light red boxes) impacts on cancer metabolism at several levels. Enzymes that catalyze metabolic reactions are shown in ovals. Yellow ovals indicate enzymes that are preferentially inhibited in tumors, while purple ovals indicate those that are mostly induced. G6P, glucose-6-phosphate; F6P, fructose-6-phosphate; F1,6BP, fructose-1,6-bisphosphate; G3P, glyceraldehyde-3-phosphate; 1,3BPG, 1,3-bisphosphoglycerate; 3PG, 3-phosphoglycerate; 2PG, 2-phosphoglycerate; PEP, phospho-enolpyruvate; R-5-P, ribose-5-phosphate; MCT, monocarboxylate transporter; GLUT, glucose transporter; PC, pyruvate carrier; ASCT2, alanine, serine, cysteine-preferring transporter 2; 5,10-CH2-THF, 5,10-methylenetetrahydrofolate; 10-CHO-THF, 10-formyl-THF; 5,10-CH-THF, 5,10 methenyl-THF; HIF, hypoxia-inducible factor; HK, hexokinase; PFK1, phosphofructokinase 1; PGAM1, phosphoglycerate mutase 1; PKM2, pyruvate kinase M2 isoform; LDHA, lactate dehydrogenase A; GAPDH, glyceraldehyde-3-phosphate dehydrogenase; PDH, pyruvate dehydrogenase complex; PDK, pyruvate dehydrogenase kinase; αKGDH, α-ketoglutarate dehydrogenase; CS, citrate synthase; SDH, succinate dehydrogenase; FH, fumarate hydratase; IDH, isocitrate dehydrogenase; GLS, glutaminase; ACLY, ATP-citrate synthase; ACSS2, Acyl-coenzyme A synthetase short-chain family member 2; ACC, acetyl-CoA carboxylase; FASN, fatty acid synthase; SCD1, stearoyl-CoA desaturase 1; SHMT, serine hydroxymethyltransferase; MTHFD, methylenetetrahydrofolate dehydrogenase; CPT, carnitine O-palmitoyltransferase; MCAD, medium-chain acetyl-CoA dehydrogenase; LCAD, long-chain acetyl-CoA dehydrogenase; PGC1, peroxisome proliferator-activated receptor gamma, coactivator-1; TFAM, mitochondrial transcription factor A; PPP, pentose phosphate pathway; TCA, tricarboxylic acid; OXPHOS, oxidative phosphorylation.
